# Operon: Elongation factor (PW000990)

Organism: Escherichia coli K-12 MG1655
Source: ECMDB

## Proteins
DNA-directed RNA polymerase subunit alpha (rpoA, b3295, P0A7Z4); DNA-directed RNA polymerase subunit beta (rpoB, b3987, P0A8V2); DNA-directed RNA polymerase subunit beta' (rpoC, b3988, P0A8T7); Elongation factor Tu 2 (tufB, b3980, P0CE48); RNA polymerase sigma factor RpoD (rpoD, b3067, P00579)